betulonic acid
Homo sapiens, Comparative Toxicogenomics Database, MeSH C118308

Betulonic acid results in decreased expression of protein:
- ACSL4, BCL2, BCL2L1, CCND1, CCNE2, CDK2, CDK4, MYC, RXRA (PMID 39067772)

Betulonic acid results in increased expression of protein:
- BAD, BAX, PPARA (PMID 39067772)

Betulonic acid results in decreased expression of mRNA:
- ACSL4, RXRA (PMID 39067772)

Betulonic acid results in decreased phosphorylation of protein:
- MAPK1, MAPK3 (PMID 39067772)

Betulonic acid results in increased expression of mRNA:
- PPARA, PPARG (PMID 39067772)

Interactions in context:
- betulonic acid inhibits the reaction [PPARA protein binds to RXRA protein] (PMID 39067772)

Effects on cell and tissue processes:
- betulonic acid results in increased apoptotic process, in Hepatocytes, Cell Line, Tumor (PMID 39067772)
- betulonic acid results in increased apoptotic process, in Hep G2 Cells (PMID 39067772)
- betulonic acid results in decreased cell growth, in Hepatocytes, Cell Line, Tumor (PMID 39067772)
- [betulonic acid results in decreased cell growth] which results in decreased expression of ACSL4 protein, in Hepatocytes, Cell Line, Tumor (PMID 39067772)
- [betulonic acid results in decreased cell growth] which results in decreased expression of BCL2L1 protein, in Hepatocytes, Cell Line, Tumor (PMID 39067772)
- [betulonic acid results in decreased cell growth] which results in decreased expression of BCL2 protein, in Hepatocytes, Cell Line, Tumor (PMID 39067772)
- [betulonic acid results in decreased cell growth] which results in decreased expression of CCND1 protein, in Hepatocytes, Cell Line, Tumor (PMID 39067772)
- [betulonic acid results in decreased cell growth] which results in decreased expression of CCNE2 protein, in Hepatocytes, Cell Line, Tumor (PMID 39067772)
- [betulonic acid results in decreased cell growth] which results in decreased expression of CDK2 protein, in Hepatocytes, Cell Line, Tumor (PMID 39067772)
- [betulonic acid results in decreased cell growth] which results in decreased expression of CDK4 protein, in Hepatocytes, Cell Line, Tumor (PMID 39067772)
- [betulonic acid results in decreased cell growth] which results in decreased expression of MYC protein, in Hepatocytes, Cell Line, Tumor (PMID 39067772)
- [betulonic acid results in decreased cell growth] which results in decreased expression of RXRA protein, in Hepatocytes, Cell Line, Tumor (PMID 39067772)
- [betulonic acid results in decreased cell growth] which results in decreased phosphorylation of MAPK1 protein, in Hepatocytes, Cell Line, Tumor (PMID 39067772)
- [betulonic acid results in decreased cell growth] which results in decreased phosphorylation of MAPK3 protein, in Hepatocytes, Cell Line, Tumor (PMID 39067772)
- [betulonic acid results in decreased cell growth] which results in increased expression of PPARA protein, in Hepatocytes, Cell Line, Tumor (PMID 39067772)
- regorafenib promotes the reaction [betulonic acid results in decreased cell growth], in Hepatocytes, Cell Line, Tumor (PMID 39067772)
- betulonic acid promotes the reaction [regorafenib results in decreased cell population proliferation], in Hepatocytes, Cell Line, Tumor (PMID 39067772)
- betulonic acid results in decreased cell population proliferation, in Hep G2 Cells (PMID 39067772)
- betulonic acid results in decreased cell population proliferation, in Hepatocytes, Cell Line, Tumor (PMID 39067772)
- betulonic acid results in decreased cellular metabolic process, in Hep G2 Cells (PMID 39067772)
- betulonic acid results in decreased cellular metabolic process, in Hepatocytes, Cell Line, Tumor (PMID 39067772)
- pirinixic acid inhibits the reaction [betulonic acid results in decreased cellular metabolic process], in Hepatocytes, Cell Line, Tumor (PMID 39067772)
- pirinixic acid inhibits the reaction [betulonic acid results in decreased cellular metabolic process], in Hep G2 Cells (PMID 39067772)
- betulonic acid affects mitotic cell cycle process, in Hepatocytes, Cell Line, Tumor (PMID 39067772)
- betulonic acid affects mitotic cell cycle process, in Hep G2 Cells (PMID 39067772)
- [betulonic acid affects mitotic cell cycle process] which results in decreased mitotic S phase, in Hepatocytes, Cell Line, Tumor (PMID 39067772)
- [betulonic acid affects mitotic cell cycle process] which results in decreased mitotic S phase, in Hep G2 Cells (PMID 39067772)
- [betulonic acid affects mitotic cell cycle process] which results in increased mitotic G1 phase, in Hepatocytes, Cell Line, Tumor (PMID 39067772)
- [betulonic acid affects mitotic cell cycle process] which results in increased mitotic G1 phase, in Hep G2 Cells (PMID 39067772)
